Ligand: AZD6605
Type: synthetic organic

Targets:
MMP12 [MMP12] (inhibitor, inhibition; pIC50 9.2; human)
MMP13 [MMP13] (inhibitor, inhibition; pIC50 8.3; human)
MMP2 [MMP2] (inhibitor, inhibition; pIC50 8.5; human)
MMP9 [MMP9] (inhibitor, inhibition; pIC50 8.7; human)